# Capecitabine Action Pathway (SMP0000469, PW000256)

Organism: Homo sapiens
Category: Metabolite Pathway / Drug Action

## Description
Capecitabine is a fluoropyrimidine anticancer drug. After absorption, it is metabolized in the liver to the intermediate 5’-deoxy-5-fluorouridine, which is subsequently converted into 5-fluorouracil (5-FU) by intracellular thymidine phosphorylase. 5-FU exerts cytotoxic effects on the cell by direct incorporation into DNA and RNA as well as by inhibiting thymidylate synthase. Since thymidine phosphorylase is present at 3-10 fold higher concentration in cancer cells compared normal cells, capecitabine’s cytotoxic effect is selective for cancer cells.

## Reactions
1. Capecitabine + Water => Meprobamate + 5'-Deoxy-5-fluorouridine; enzyme: Liver carboxylesterase 1 (CES1), Cytidine deaminase (CDA); in Endoplasmic Reticulum Lumen
2. Transport: 5'-Deoxy-5-fluorouridine [Extracellular Space] + Sodium [Cytoplasm] => Sodium [Extracellular Space] + 5'-Deoxy-5-fluorouridine [Cytoplasm]; transporter: Sodium/nucleoside cotransporter 1 (SLC28A1)
3. 5'-Deoxy-5-fluorouridine + Phosphate => 5-Deoxyribose-1-phosphate + Fluorouracil; enzyme: Thymidine phosphorylase (TYMP); EC 2.4.2.4; in Cytoplasm

## Regulation
Inhibition (-): Fluorouracil [Nucleus]; Thymidylate synthase (TYMS); Fluorouracil inhibition of Thymidylate synthase

## Linked pathways
Fluorouracil inhibition of Thymidylate synthase

## Proteins
Thymidylate synthase (TYMS, P04818); Thymidine phosphorylase (TYMP, P19971); Sodium/nucleoside cotransporter 1 (SLC28A1, O00337); Cytidine deaminase (CDA, P32320); Liver carboxylesterase 1 (CES1, P23141)

## Metabolites
5'-Deoxy-5-fluorouridine; 5-Deoxyribose-1-phosphate; Capecitabine; Fluorouracil; Meprobamate; Phosphate; Sodium; Water

## References
PMID 19247178, PMID 15763604, PMID 2987839, PMID 2243092, PMID 12706868, PMID 2467210, PMID 1580101, PMID 10591208, PMID 1918003, PMID 8218228, PMID 8406473, PMID 7923172, PMID 9878810, PMID 9596658, PMID 9124315, PMID 14702039